A compound

Properties
- Formula: C15H14O3
- Exact mass: 242.0943
- Mol weight: 242.27

This compound is 4,7-Dihydroxy-2-methoxy-9,10-dihydrophenanthrene.
KEGG compound C10257

Cross-references
- CAS: 87530-30-1
- PubChem: 12443
- ChEBI: 28678
- KNApSAcK: C00002941
- NIKKAJI: J276.045B
